iIS312: *Fructose and mannose metabolism
Organism: Trypanosoma cruzi Dm28c
5 reactions and 6 genes.

reaction | equation | compartment | EC | gene rule | PMID
PMANM: Phosphomannomutase | D-Mannose 1-phosphate <-> D-Mannose 6-phosphate | cytosol | 5.4.2.8 | TCDM_06540 | -
MAN6PI: Mannose-6-phosphate isomerase | D-Mannose 6-phosphate <-> D-Fructose 6-phosphate | cytosol | 5.3.1.8 | TCDM_05062 | -
PFK26: 6 phosphofructo 2 kinase | ATP C10H12N5O13P3 + D-Fructose 6-phosphate -> ADP C10H12N5O10P2 + D Fructose 2 6 bisphosphate + H+ | cytosol | 2.7.1.105 | TCDM_00348 or TCDM_01740 | -
FBP26: Fructose 2 6 bisphosphate 2 phosphatase | D Fructose 2 6 bisphosphate + H2O -> D-Fructose 6-phosphate + Phosphate | cytosol | 3.1.3.46 | TCDM_01231 | -
MAN1PT1: Mannose-1-phosphate guanylyltransferase | GTP + H+ + D-Mannose 1-phosphate -> GDP D mannose + Diphosphate | cytosol | - | TCDM_10698 | -

Genes: TCDM_05062, TCDM_06540, TCDM_10698, TCDM_00348, TCDM_01740, TCDM_01231